GNPAT: pathway-derived functional interactions
Reactome functional interaction network. Organism: Homo sapiens.

GNPAT is functionally linked, without direction, to [same complex, shared input] PEX10, PEX12, PEX13, PEX14, PEX2, PEX5.
GNPAT is functionally linked, without direction, to [same complex] AGPS.